Pathway: ubiquinone biosynthesis
Organism: Burkholderia mallei (strain ATCC 23344)

Class: Cofactor biosynthesis

Member: 3-demethoxyubiquinol 3-hydroxylase, gene coq7 (BMA2561), UniProt Q62GR7, EC 1.14.99.60
  a 5-methoxy-2-methyl-3-(all-trans-polyprenyl)benzene-1,4-diol + AH2 + O2 = a 3-demethylubiquinol + A + H2O [RHEA:50908]
  Cofactors: Fe cation
  Location: Cell membrane; Peripheral membrane protein
  Function: Catalyzes the hydroxylation of 2-nonaprenyl-3-methyl-6-methoxy-1,4-benzoquinol during ubiquinone biosynthesis.
  Evidence for the pathway: by sequence model
Member: 4-hydroxybenzoate octaprenyltransferase, gene ubiA (BMA2396), UniProt Q62H69, EC 2.5.1.39
  all-trans-octaprenyl diphosphate + 4-hydroxybenzoate = 4-hydroxy-3-(all-trans-octaprenyl)benzoate + diphosphate [RHEA:27782]
  Cofactors: Mg(2+)
  Location: Cell inner membrane; Multi-pass membrane protein
  Evidence for the pathway: by sequence model
Member: Probable chorismate pyruvate-lyase, gene ubiC (BMA1946), UniProt Q62ID2, EC 4.1.3.40
  chorismate = 4-hydroxybenzoate + pyruvate [RHEA:16505]
  Location: Cytoplasm
  Function: Removes the pyruvyl group from chorismate, with concomitant aromatization of the ring, to provide 4-hydroxybenzoate (4HB) for the ubiquinone pathway.
  Evidence for the pathway: by sequence model
Member: 3-octaprenyl-4-hydroxybenzoate carboxy-lyase, gene ubiD (BMA2151), UniProt Q62HU9, EC 4.1.1.98
  a 4-hydroxy-3-(all-trans-polyprenyl)benzoate + H(+) = a 2-(all-trans-polyprenyl)phenol + CO2 [RHEA:41680]
  Cofactors: prenylated FMN, Mn(2+)
  Location: Cell membrane; Peripheral membrane protein
  Function: Catalyzes the decarboxylation of 3-octaprenyl-4-hydroxy benzoate to 2-octaprenylphenol, an intermediate step in ubiquinone biosynthesis.
  Evidence for the pathway: by sequence model
Member: Ubiquinone/menaquinone biosynthesis C-methyltransferase UbiE, gene ubiE (BMA0186), UniProt Q62MP4, EC 2.1.1.163, 2.1.1.201
  a 2-demethylmenaquinol + S-adenosyl-L-methionine = a menaquinol + S-adenosyl-L-homocysteine + H(+) [RHEA:42640]
  a 2-methoxy-6-(all-trans-polyprenyl)benzene-1,4-diol + S-adenosyl-L-methionine = a 5-methoxy-2-methyl-3-(all-trans-polyprenyl)benzene-1,4-diol + S-adenosyl-L-homocysteine + H(+) [RHEA:28286]
  Function: Methyltransferase required for the conversion of demethylmenaquinol (DMKH2) to menaquinol (MKH2) and the conversion of 2-polyprenyl-6-methoxy-1,4-benzoquinol (DDMQH2) to 2-polyprenyl-3-methyl-6-methoxy-1,4-benzoquinol (DMQH2).
  Evidence for the pathway: by sequence model
Member: Ubiquinone biosynthesis O-methyltransferase, gene ubiG (BMA0437), UniProt Q62M18, EC 2.1.1.222, 2.1.1.64
  a 3-demethylubiquinol + S-adenosyl-L-methionine = a ubiquinol + S-adenosyl-L-homocysteine + H(+) [RHEA:44380]
  a 3-(all-trans-polyprenyl)benzene-1,2-diol + S-adenosyl-L-methionine = a 2-methoxy-6-(all-trans-polyprenyl)phenol + S-adenosyl-L-homocysteine + H(+) [RHEA:31411]
  Function: O-methyltransferase that catalyzes the 2 O-methylation steps in the ubiquinone biosynthetic pathway.
  Evidence for the pathway: by sequence model
Regulator: Probable protein kinase UbiB, gene ubiB (BMA0189), UniProt Q62MP2, EC 2.7.-.-
  Location: Cell inner membrane; Single-pass membrane protein
  Function: Is probably a protein kinase regulator of UbiI activity which is involved in aerobic coenzyme Q (ubiquinone) biosynthesis.
